Relations of Homo sapiens OR7G3 in Comparative Toxicogenomics Database, through Pathway Commons
This database curates links between chemicals and genes. Its gene-to-gene pairs are inferred by rule, often only because both genes are linked to the same chemical, so the cited papers may not show a direct effect.

OR7G3 is affected by CGP 52608 [PMID 28238834]; benzo[a]pyrene [PMID 27901495]; bis(2-ethylhexyl) phthalate [PMID 31163220].
OR7G3 is in a complex with RORA.